One subsystem of Chang2010_Reduced_Kidney_FBA (BioModels MODEL1011080004), a genome-scale metabolic model of Homo sapiens: 4 reactions and 3 genes.

- 2 H+ + 2 Superoxide anion => Hydrogen peroxide + O2 in the cytoplasm. superoxidedismutase (EC 1.15.1.1), encoded by SOD1.
- 2 Hydrogen peroxide => 2 H2O + O2 in the mitochondrion. catalase (EC 1.11.1.21, 1.11.1.6), encoded by CAT.
- 2 H+ + 2 Superoxide anion => Hydrogen peroxide + O2 in the mitochondrion. superoxidedismutase (EC 1.15.1.1), encoded by SOD2.
- 2 H+ + 2 Superoxide anion => Hydrogen peroxide + O2 in the peroxisome. superoxidedismutase,peroxisome (EC 1.15.1.1), encoded by SOD1.

Genes: SOD1, CAT, SOD2

Subsystem: ROS Detoxification